F2R: innate immunity interactions
Curated in InnateDB. Organism: Homo sapiens.

F2R interacts with GPRASP1 (physical association). pull down, PMID 15452121